Relations of Homo sapiens SERP2 in Comparative Toxicogenomics Database, through Pathway Commons
Pathway Commons computed the links between genes from records about chemicals. Many just mean that two genes share a chemical or a treatment in the cited papers.

SERP2 has its expression controlled by NOG [PMID 27188386].
SERP2 is affected by atrazine [PMID 22378314, 36841081]; benzo[a]pyrene [PMID 27901495]; bisphenol A [PMID 25181051, 27685785, 35598803]; dimethyl sulfoxide [PMID 24834073]; dorsomorphin [PMID 27188386]; entinostat [PMID 26272509, 27188386]; fenfluramine [PMID 22140631]; hydralazine [PMID 17183730]; methotrexate [PMID 24449571]; nickel sulfate [PMID 22714537]; potassium chromate [PMID 22714537]; silicon dioxide [PMID 25895662]; sodium arsenite [PMID 22714537]; trichostatin A [PMID 24935251]; triclosan [PMID 30510588]; valproic acid [PMID 17183730, 25979313, 29154799].